Automatic matches of the figure's words to Homo sapiens gene names (unchecked): GSK3B, CTNNB1, TCF7, MAG, TG, FAS, MFF

Caption: (Left) In the intestine, metformin stimulates GLP-1 expression and secretion through AMPK-dependent and -independent pathway in L cells. Metformin inhibits chylomicron assembly and secretion in enterocytes by reducing the levels of Apo-48, Apo-IV, and triglyceride synthesis. (Middle) In the liver, metformin-mediated activation of AMPK phosphorylates SREBP-1 and ACC to inhibit the de novo lipogenesis (DNL), disinhibits the activity of CPT-1; metformin also promotes the mitochondrial fission to increase mitochondria number; these metformin’s effects lead to elevated fatty acid oxidation. (Right) In brown adipocytes, metformin stimulates fatty acid uptake and activates HSL to increase lipolysis. Metformin increases mitochondrial biogenesis by activating PGC-1 signaling. Activated AMPK also drives mitochondrial fission. Collectively, metformin augments fatty acid oxidation in brown adipose tissue. The black arrows indicate the direct effects, and the shaded arrows indicate the indirect effects. ACC1/2, acetyl-coenzyme A carboxylase 1/2; CAMKII, calcium/calmodulin-activated protein kinase II; CPT1, carnitine palmitoyltransferase 1; DAG, diacylglycerols; DGAT, diacylglycerol acyltransferase; FAS, fatty acid synthase; HSL, hormone-sensitive lipase; MAG, monoacylglycerols; MGAT, monoacylglycerol acyltransferase; PGC-1α, peroxisome proliferator-activated receptor gamma coactivator 1α; PKA, protein kinase A; SREBP1, sterol regulatory element binding protein 1; TG. triglycerides.
Paper: Metformin and Systemic Metabolism. Ling He. Trends Pharmacol Sci. ;41(11):868-881. PMC7572679, F2
Pathway figure: Metformin modulates lipid metabolism in the intestine, liver, and adipose tissue
